Organisms with evidence: Datura stramonium, Solanum tuberosum
Source: MetaCyc

Reactions in order:
1. N-methyl-Δ1-pyrrolinium cation + 2 malonyl-CoA + H2O + H+ => 4-(1-methyl-2-pyrrolidinyl)-3-oxobutanoate + 2 coenzyme A + 2 CO2 (EC 2.3.1.-)
   enzyme: 4-(1-methyl-2-pyrrolidinyl)-3-oxobutanoate synthase, gene not recorded
2. 4-(1-methyl-2-pyrrolidinyl)-3-oxobutanoate + oxygen + a reduced [NADPH-hemoprotein reductase] + H+ => tropinone + CO2 + an oxidized [NADPH-hemoprotein reductase] + 2 H2O (EC 1.14.13.-)
   enzyme: tropinone synthase, gene not recorded
3. H+ + NADPH + tropinone => NADP+ + pseudotropine (EC 1.1.1.236)
   enzyme: tropinone reductase, gene not recorded
   enzyme: tropinone reductase (TR-II), gene not recorded; inhibited by p-chloromercuribenzoate, Cu2+, Hg2+
   enzyme: tropinone reductase (TR-II), gene not recorded
   enzyme: tropinone reductase [Datura stramonium], encoded by DURTROPR II (HAX54_027976)
   enzyme: tropinone reductase [Solanum tuberosum], encoded by trII (Q6KF78)
4. pseudotropine => calystegine A3
   no enzyme is linked to this step in the database

Genes (2): DURTROPR II, trII

This is the pathway calystegine biosynthesis

Identifier: PWY-5318
Pathway class: Tropane Alkaloid Biosynthesis
Linked pathways: tropinone -> tropane alkaloids biosynthesis; N-methyl-Δ1-pyrrolinium cation -> 1-methylpyrrolinium biosynthesis
Expected taxonomic range: Convolvulaceae; Solanaceae
